Escherichia coli serotype O:8 O antigen biosynthesis

Organisms with evidence: Bacillus subtilis subsp. subtilis str. 168, Escherichia coli str. K-12 substr. MG1655, Staphylococcus aureus, Bacillus spizizenii str. W23, Escherichia coli
Source: MetaCyc
The source copy stores no step order; order and directions below are inferred from shared metabolites.

Identifier: PWY-8212
Synonyms: Klebsiella pneumoniae serotype O:5 O antigen biosynthesis
Pathway class: O-Antigen Biosynthesis
Expected taxonomic range: Enterobacteriaceae

Reaction steps:
1. UDP-N-acetyl-α-D-glucosamine + di-trans,octa-cis-undecaprenyl phosphate => N-acetyl-α-D-glucosaminyldiphospho-ditrans,octacis-undecaprenol + UMP (EC 2.7.8.33; GLCNACPTRANS-RXN)
   enzyme: UDP-N-acetylglucosamine—undecaprenyl-phosphate N-acetylglucosaminephosphotransferase [Bacillus subtilis], encoded by tagO (BSU35530); inhibited by a tunicamycin; located in plasma membrane (sensu Gram-positive Bacteria)
   enzyme: UDP-N-acetylglucosamine—undecaprenyl-phosphate N-acetylglucosaminephosphotransferase [Escherichia coli], encoded by rfe (b3784); cofactors: Mg2+; activated by CHAPS; inhibited by a tunicamycin; located in inner membrane (sensu Gram-negative Bacteria), cell wall (sensu Gram-negative Bacteria)
   enzyme: UDP-N-acetylglucosamine—undecaprenyl-phosphate N-acetylglucosaminephosphotransferase [Staphylococcus aureus], encoded by tarO (X5EH87); inhibited by a tunicamycin
   enzyme: undecaprenyl-phosphate N-acetylglucosaminyl 1-phosphate transferase [Bacillus subtilis], encoded by tarO (Q3V4K4); inhibited by a tunicamycin
   enzyme: UDP-N-acetylglucosamine—undecaprenyl-phosphate N-acetylglucosaminephosphotransferase, gene not recorded
   enzyme: UDP-N-acetylglucosamine-undecaprenyl-phosphate N-acetylglucosaminephosphotransferase [Escherichia coli], encoded by wecA
2. GDP-α-D-mannose + N-acetyl-α-D-glucosaminyldiphospho-ditrans,octacis-undecaprenol => α-D-mannosyl-(1→3)-N-acetyl-α-D-glucosaminyl-diphospho-ditrans,octacis-undecaprenol + GDP + H+ (EC 2.4.1.348; RXN-18771)
   enzyme: N-acetyl-α-D-glucosaminyl-diphospho-ditrans,octacis-undecaprenol 3-α-mannosyltransferase [Escherichia coli], encoded by wbdC (O70052)
3. GDP-α-D-mannose + α-D-mannosyl-(1→3)-N-acetyl-α-D-glucosaminyl-diphospho-ditrans,octacis-undecaprenol => α-D-mannosyl-(1→3)-α-D-mannosyl-(1→3)-N-acetyl-α-D-glucosaminyl-diphospho-ditrans,octacis-undecaprenol + GDP + H+ (EC 2.4.1.349; RXN-18772)
   enzyme: mannosyl-N-acetyl-α-D-glucosaminyl-diphospho-ditrans,octacis-undecaprenol 3-α-mannosyltransferase [Escherichia coli], encoded by wbdB (A0A0A8J412)
4. GDP-α-D-mannose + α-D-mannosyl-(1→3)-α-D-mannosyl-(1→3)-N-acetyl-α-D-glucosaminyl-diphospho-ditrans,octacis-undecaprenol => α-D-mannosyl-(1→3)-α-D-mannosyl-(1→3)-α-D-mannosyl-(1→3)-N-acetyl-α-D-glucosaminyl-diphospho-ditrans,octacis-undecaprenol + GDP + H+ (EC 2.4.1.349; RXN-18773)
   enzyme: mannosyl-N-acetyl-α-D-glucosaminyl-diphospho-ditrans,octacis-undecaprenol 3-α-mannosyltransferase [Escherichia coli], encoded by wbdB (A0A0A8J412)
5. 3 GDP-α-D-mannose + α-D-mannosyl-(1→3)-α-D-mannosyl-(1→3)-α-D-mannosyl-(1→3)-N-acetyl-α-D-glucosaminyl-diphospho-ditrans,octacis-undecaprenol => β-D-Man-(1→2)-α-D-Man-(1→2)-α-D-Man-(1→3)-α-D-Man-(1→3)-α-D-Man-(1→3)-α-D-Man-(1→3)-αGlcNAc-PP-Und + 3 GDP + 3 H+ (EC 2.4.1.-; RXN-22101)
   enzyme: polymannosyl GlcNAc-PP-Und 2alpha,2beta,3alpha-mannosylpolymerase, gene not recorded
6. 3 GDP-α-D-mannose + β-D-Man-(1→2)-α-D-Man-(1→2)-α-D-Man-(1→3)-α-D-Man-(1→3)-α-D-Man-(1→3)-α-D-Man-(1→3)-αGlcNAc-PP-Und => [β-D-Man-(1→2)-α-D-Man-(1→2)-α-D-Man-(1→3)]ₙ-α-D-Man-(1→3)-α-D-Man-(1→3)-α-D-Man-(1→3)-αGlcNAc-PP-Und + 3 GDP + 3 H+ (EC 2.4.1.-; RXN-22102)
   enzyme: polymannosyl GlcNAc-PP-Und 2alpha,2beta,3alpha-mannosylpolymerase, gene not recorded
7. GDP-α-D-mannose + [β-D-Man-(1→2)-α-D-Man-(1→2)-α-D-Man-(1→3)]ₙ-α-D-Man-(1→3)-α-D-Man-(1→3)-α-D-Man-(1→3)-αGlcNAc-PP-Und => α-D-Man-(1→3)-[α-D-Man-(1→3)-β-D-Man-(1→2)-α-D-Man-(1→2)]ₙ-α-D-Man-(1→3)-α-D-Man-(1→3)-α-D-Man-(1→3)-αGlcNAc-PP-Und + GDP + H+ (EC 2.4.1.-; RXN-22103)
   enzyme: polymannosyl GlcNAc-PP-Und 3alpha-mannosylpolymerase, gene not recorded
8. S-adenosyl-L-methionine + α-D-Man-(1→3)-[α-D-Man-(1→3)-β-D-Man-(1→2)-α-D-Man-(1→2)]ₙ-α-D-Man-(1→3)-α-D-Man-(1→3)-α-D-Man-(1→3)-αGlcNAc-PP-Und => Escherichia coli serotype O:8 O antigen + S-adenosyl-L-homocysteine + H+ (EC 2.1.1.-; RXN-22104)
   enzyme: alpha-D-Man-(1,3)-[alpha-D-Man-(1,3)-beta-D-Man-(1,2)-alpha-D-Man-(1,2)]n-alpha-D-Man-(1,3)-alpha-D-Man-(1,3)-alpha-D-Man-(1,3)-alphaGlcNAc-PP-Und 3-O-methyltransferase, gene not recorded
9. Escherichia coli serotype O:8 O antigen + ATP [out] + H2O => Escherichia coli serotype O:8 O antigen [out] + ADP + phosphate + H+ (EC 7.5.2.-; TRANS-RXN-445)
   enzyme: O:8-antigen ABC transporter, gene not recorded

Genes (6): tagO, rfe, tarO, wecA, wbdC, wbdB
